Pathway figure: Simplified bacterial (left) and fungal (right) l-arabinose degradation pathway used for metabolic engineering of S
Paper: l-Arabinose triggers its own uptake via induction of the arabinose-specific Gal2p transporter in an industrial Saccharomyces cerevisiae strain. Verena Oehling, et al. Biotechnol Biofuels. 2018;11:231. PMC6106821, F1
Automatic matches of the figure's words to Homo sapiens gene names (unchecked): LAD1, COL17A1, DECR1, ATP8A2, WDTC1

Caption: Simplified bacterial (left) and fungal (right) l-arabinose degradation pathway used for metabolic engineering of S. cerevisiae. l-Arabinose is taken up via Gal2p in both pathways. The further l-arabinose catabolism is linked to the central carbon metabolism via d-xylulose-5-P, an intermediate of the pentose phosphate pathway. In the fungal route, l-arabinose is reduced to l-arabinitol by the xylose reductase Xyl1p and further oxidized to l-xylulose catalyzed by the l-arabinitol 4-dehydrogenase Lad1p. l-Xylulose is then reduced to xylitol by the l-xylulose reductase Xyl2p, which is further oxidized to d-xylulose by the xylitol dehydrogenase Xyl2p. The conversion of d-xylulose to d-xylulose-5-P by the xylulokinase Xks1p is the final step. In the bacterial route, l-arabinose is converted to l-ribulose by the isomerase AraA, phosphorylated to l-ribulose-5-P via the l-ribulokinase AraB and converted to d-xylulose-5-P by the l-ribulose-5-P 4-epimerase AraD. All steps of the bacterial route are cofactor-independent
